RA190
Homo sapiens, Comparative Toxicogenomics Database, MeSH C000622157

Interactions in context:
- RA190 results in increased expression of and results in increased hydroxylation of HIF1A protein (PMID 35504338)

Effects on cell and tissue processes:
- [RA190 co-treated with Formaldehyde] results in increased proteasome binding, in Lung, Cell Line, Tumor (PMID 35504338)
- [[RA190 co-treated with Formaldehyde] results in increased proteasome binding] which binds to HIF1A protein modified form, in Lung, Cell Line, Tumor (PMID 35504338)
